Category: 7q36.1
Organism: Homo sapiens
Source: CancerGeneCensus, chr band

Members (3):
- CNTNAP2, EZH2, KMT2C